Enzyme: glycerol-3-phosphate dehydrogenase [NAD(P)+]
EC 1.1.1.94
Class: Oxidoreductases > Acting on the CH-OH group of donors > With NAD+ or NADP+ as acceptor
Systematic name: sn-glycerol-3-phosphate:NAD(P)+ 2-oxidoreductase
Also called: L-glycerol-3-phosphate:NAD(P) oxidoreductase; glycerol phosphate dehydrogenase (nicotinamide adenine dinucleotide (phosphate)); glycerol 3-phosphate dehydrogenase (NADP); glycerol-3-phosphate dehydrogenase [NAD(P)]

[Reaction]
sn-glycerol 3-phosphate + NAD(P)+ = glycerone phosphate + NAD(P)H + H+

[Reactions in KEGG]
sn-Glycerol 3-phosphate + NAD+ <=> Glycerone phosphate + NADH + H+ (R00842)
sn-Glycerol 3-phosphate + NADP+ <=> Glycerone phosphate + NADPH + H+ (R00844)

[Substrates]
sn-glycerol 3-phosphate; NAD+; NADP+

[Products]
glycerone phosphate; NADH; NADPH; H+

[Pathways]
Glycerophospholipid metabolism (map00564)
Metabolic pathways (map01100)
Biosynthesis of secondary metabolites (map01110)

[Comment]
The enzyme from Escherichia coli shows specificity for the B side of NADPH.

[Orthologs]
glycerol-3-phosphate dehydrogenase (NAD(P)+) (gpsA, K00057): E. coli gpsA

[History]
EC 1.1.1.94 created 1972, modified 2005

[References]
Kito M and Pizer LI. Purification and regulatory properties of the biosynthetic L-glycerol 3-phosphate dehydrogenase from Escherichia coli. J Biol Chem 244:3316-23 (1969) PMID:4389388
Edgar JR and Bell RM. Biosynthesis in Escherichia coli fo sn-glycerol 3-phosphate, a precursor of phospholipid. J Biol Chem 253:6348-53 (1978) PMID:355254
Edgar JR and Bell RM. Biosynthesis in Escherichia coli of sn-glycerol 3-phosphate, a precursor of phospholipid. Kinetic characterization of wild type and feedback-resistant forms of the biosynthetic sn-glycerol-3-phosphate dehydrogenase. J Biol Chem 253:6354-63 (1978) PMID:28326
Edgar JR and Bell RM. Biosynthesis in Escherichia coli of sn-glycerol-3-phosphate, a precursor of phospholipid. Further kinetic characterization of wild type and feedback-resistant forms of the biosynthetic sn-glycerol-3-phosphate dehydrogenase. J Biol Chem 255:3492-7 (1980) PMID:6767719
